kdm1a (ZFIN:ZDB-GENE-030131-7828)
Organism: Danio rerio
Type: Gene Ontology causal activity model

Annotated activities:
- kdm1a acts causally upstream of or within nervous system development [PMID 25337119]
- kdm1a acts causally upstream of or within regulation of hemopoiesis [PMID 26512114]
- kdm1a acts causally upstream of or within regulation of retinoic acid biosynthetic process [PMID 20850014]